Malonyl-CoA biosynthesis in Salmonella paratyphi B (strain ATCC BAA-1250 / SPB7)

Class: Lipid metabolism

Sub-pathway: malonyl-CoA from acetyl-CoA
Step 1 of 1: Acetyl-coenzyme A carboxylase carboxyl transferase subunit alpha, gene accA (SPAB_00296), UniProt A9N0T5, EC 2.1.3.15
  N(6)-carboxybiotinyl-L-lysyl-[protein] + acetyl-CoA = N(6)-biotinyl-L-lysyl-[protein] + malonyl-CoA [RHEA:54728]
  Location: Cytoplasm
  Evidence for the pathway: by sequence model
Step 1 of 1: Acetyl-coenzyme A carboxylase carboxyl transferase subunit beta, gene accD (SPAB_00604), UniProt A9N478, EC 2.1.3.15
  N(6)-carboxybiotinyl-L-lysyl-[protein] + acetyl-CoA = N(6)-biotinyl-L-lysyl-[protein] + malonyl-CoA [RHEA:54728]
  Location: Cytoplasm
  Function: Component of the acetyl coenzyme A carboxylase (ACC) complex. Biotin carboxylase (BC) catalyzes the carboxylation of biotin on its carrier protein (BCCP) and then the CO(2) group is transferred by the transcarboxylase to acetyl-CoA to form malonyl-CoA.
  Evidence for the pathway: by sequence model
